3110082I17Rik: innate immunity interactions
Curated in InnateDB. Organism: Mus musculus.

Stat4 interacts with 3110082I17Rik (transcriptional regulation; 3110082I17Rik dna). chromatin immunoprecipitation array, CD4-positive helper T cell, PMID 19710469